Compound: (R)-Pantolactone
KEGG compound C01012
Also called: (R)-Pantoyl lactone; (3R)-Dihydro-3-hydroxy-4,4-dimethyl-2(3H)-furanone

## Properties
* Formula: C6H10O3
* Exact mass: 130.0630
* Mol weight: 130.14

## Reactions
* (R)-Pantolactone + NADP+ <=> Dihydro-4,4-dimethyl-2,3-furandione + NADPH + H+ (R03155, EC 1.1.1.168, 1.1.1.214)
* (R)-Pantolactone + Acceptor <=> Dihydro-4,4-dimethyl-2,3-furandione + Reduced acceptor (R03156, EC 1.1.99.27)

## Cross-references
* CAS: 599-04-2
* PubChem: 4257
* ChEBI: 16719
* NIKKAJI: J13.798G
